# Betaxolol Mechanism of Action (PW125993)

Organism: Homo sapiens
Category: Drug Action

## Proteins
Tropomyosin alpha-1 chain (TPM1, P09493); Tropomyosin beta chain (TPM2, P07951); Beta-1 adrenergic receptor (ADRB1, P08588); Ryanodine receptor 2 (RYR2, Q92736); cAMP-dependent protein kinase type I-alpha regulatory subunit (PRKAR1A, P10644); Sodium/calcium exchanger 1 (SLC8A1, P32418); Sarcoplasmic/endoplasmic reticulum calcium ATPase 2 (ATP2A2, P16615); cAMP-dependent protein kinase catalytic subunit alpha (PRKACA, P17612)

## Compounds and other labels in the diagram
Activation; Adenosine diphosphate; Adenosine triphosphate; Calcium; Epinephrine; Phosphate; Propranolol; Sodium; Troponin; Water; Betaxolol

## Summary
Betaxolol is a competitive cardioselective beta 1 blocker. It can be administered orally, where it passes through hepatic portal circulation, and enters the bloodstream and travels to act on cardiomyocytes. In bronchial and vascular smooth muscle, betaxolol can compete with epinephrine for beta-2 adrenergic receptors. By competing with catecholamines for adrenergic receptors, it inhibits sympathetic stimulation of the heart. The reduction of neurotransmitters binding to beta receptor proteins in the heart inhibits adenylate cyclase type 1. Because adenylate cyclase type 1 typically activates cAMP synthesis, which in turn activates PKA production, which then activates SRC and nitric oxide synthase, its inhibition causes the inhibition of cAMP, PKA, SRC and nitric oxide synthase signaling. Following this chain of reactions, we see that the inhibition of nitric oxide synthase reduces nitric oxide production outside the cell which results in vasoconstriction. On a different end of this reaction chain, the inhibition of SRC in essence causes the activation of Caspase 3 and Caspase 9. This Caspase cascade leads to cell apoptosis. The net result of all these reactions is a decreased sympathetic effect on cardiac cells, causing the heart rate to slow and arterial blood pressure to lower; thus, betaxolol administration and binding reduces resting heart rate, cardiac output, afterload, blood pressure and orthostatic hypotension. By prolonging diastolic time, it can prevent re-infarction. Clinically, it is used to increase atrioventricular block to treat supraventricular dysrhythmias. Betaxolol also reduce sympathetic activity and is used to treat hypertension, angina, migraine headaches, and hypertrophic subaortic stenosis.

## References
PMID 33461701, PMID 2569884